Pathway figure: UVB Stimulates the Expression of Endothelin B Receptor in Human Melanocytes via a Sequential Activation of the p38/MSK1/CREB/MITF Pathway Which Can Be Interrupted by a French Maritime Pine Bark Extract through a Direct Inactivation of MSK1
Paper: UVB Stimulates the Expression of Endothelin B Receptor in Human Melanocytes via a Sequential Activation of the p38/MSK1/CREB/MITF Pathway Which Can Be Interrupted by a French Maritime Pine Bark Extract through a Direct Inactivation of MSK1. Hideki Tagashira, et al. PLoS One. 2015;10(6):e0128678. PMC4452497, F9
Possible Homo sapiens genes, matched automatically to the figure's text: ELK1, MITF, EDNRB

Caption: . Intracellular signaling pathways leading to the UVB-induced increase in the expression of EDNRB and the site of inhibition by PBE post-irradiation treatment in human melanocytes.
